Alfacalcidol Drug Metabolism Action Pathway (PW145434)

Organism: Homo sapiens
Category: Drug Action

Compounds and other labels in the diagram
Alfacalcidol